# 3-Hydroxyphenylacetate
KEGG compound C05593
Also called: 3-Hydroxyphenylacetic acid

Properties
* Formula: C8H8O3
* Exact mass: 152.0473
* Mol weight: 152.15

Reactions
* 3-Hydroxyphenylacetate + Oxygen + NADH + H+ <=> Homogentisate + NAD+ + H2O (R02515, EC 1.14.13.63)
* 3-Hydroxyphenylacetate + Oxygen + NADPH + H+ <=> Homogentisate + NADP+ + H2O (R02517, EC 1.14.13.63)
* 3-Hydroxyphenylacetate + Oxygen + NADH + H+ <=> 3,4-Dihydroxyphenylacetate + NAD+ + H2O (R03299, EC 1.14.14.9)
* Phenylacetic acid <=> 3-Hydroxyphenylacetate (R06791)

Pathways
* Tyrosine metabolism (map00350)
* Phenylalanine metabolism (map00360)
* Styrene degradation (map00643)
* Metabolic pathways (map01100)
* Microbial metabolism in diverse environments (map01120)

Cross-references
* CAS: 621-37-4
* PubChem: 7917
* ChEBI: 17445
* PDB-CCD: 3HP[PDBj]
* J-GLOBAL: J3.004J
